One subsystem of iSFxv_1172, a genome-scale metabolic model of Shigella flexneri 2002017: 22 reactions and 23 genes.

1. 3-deoxy-D-arabino-heptulosonate 7-phosphate synthetase, EC 2.5.1.54
   D-Erythrose 4-phosphate + H2O + Phosphoenolpyruvate → 2-Dehydro-3-deoxy-D-arabino-heptonate 7-phosphate + Phosphate  (cytosol)
   Genes: aroF [SFxv_2919] or aroG [SFxv_0606] or aroH [SFxv_1710]

2. 3-dehydroquinate synthase, EC 4.2.3.4
   2-Dehydro-3-deoxy-D-arabino-heptonate 7-phosphate → 3-Dehydroquinate + Phosphate  (cytosol)
   Genes: aroB [SFxv_3718]

3. 3-dehydroquinate dehydratase, irreversible, EC 4.2.1.10
   3-Dehydroquinate → 3-Dehydroshikimate + H2O  (cytosol)
   Genes: aroD [SFxv_1930]

4. Shikimate dehydrogenase, EC 1.1.1.25, 1.1.1.282
   3-Dehydroshikimate + H+ + NADPH ⇌ NADP+ + Shikimate  (cytosol)
   Genes: ydiB [SFxv_1929] or aroE [SFxv_3628]

5. Shikimate kinase, EC 2.7.1.71
   ATP + Shikimate → ADP + H+ + Shikimate 5-phosphate  (cytosol)
   Genes: aroK [SFxv_3719] or aroL [SFxv_0364]

6. 3-phosphoshikimate 1-carboxyvinyltransferase, EC 2.5.1.19
   Phosphoenolpyruvate + Shikimate 5-phosphate ⇌ 5-O-(1-Carboxyvinyl)-3-phosphoshikimate + Phosphate  (cytosol)
   Genes: aroA [SFxv_0978]

7. Chorismate synthase, EC 4.2.3.5
   5-O-(1-Carboxyvinyl)-3-phosphoshikimate → Chorismate + Phosphate  (cytosol)
   Genes: aroC [SFxv_2650]

8. Chorismate mutase, EC 5.4.99.5
   Chorismate → Prephenate  (cytosol)
   Genes: pheA [SFxv_2917] or tyrA [SFxv_2918]

9. Prephenate dehydrogenase, EC 1.3.1.12
   NAD+ + Prephenate → 3-(4-Hydroxyphenyl)pyruvate + CO2 + NADH  (cytosol)
   Genes: tyrA [SFxv_2918]

10. Tyrosine transaminase, EC 2.6.1.57, 2.6.1.5, 2.6.1.9, 2.6.1.1
   2-Oxoglutarate + L-Tyrosine ⇌ 3-(4-Hydroxyphenyl)pyruvate + L-Glutamate  (cytosol)
   Genes: tyrB [SFxv_4527] or aspC [SFxv_1000]

11. Phenylalanine transaminase, EC 2.6.1.57, 2.6.1.5, 2.6.1.9, 2.6.1.1
   2-Oxoglutarate + L-Phenylalanine ⇌ L-Glutamate + Phenylpyruvate  (cytosol)
   Genes: tyrB [SFxv_4527] or aspC [SFxv_1000] or ilvE [SFxv_4191]

12. Prephenate dehydratase, EC 4.2.1.91, 4.2.1.51
   H+ + Prephenate → CO2 + H2O + Phenylpyruvate  (cytosol)
   Genes: pheA [SFxv_2917]

13. Anthranilate synthase, EC 4.1.3.27
   Chorismate + L-Glutamine → Anthranilate + L-Glutamate + H+ + Pyruvate  (cytosol)
   Genes: trpD [SFxv_1438] and trpE [SFxv_1439]

14. Anthranilate phosphoribosyltransferase, EC 2.4.2.18
   Anthranilate + 5-Phospho-alpha-D-ribose 1-diphosphate → Diphosphate + N-(5-Phospho-D-ribosyl)anthranilate  (cytosol)
   Genes: trpD [SFxv_1438]

15. Phosphoribosylanthranilate isomerase (irreversible), EC 5.3.1.24
   N-(5-Phospho-D-ribosyl)anthranilate → 1-(2-Carboxyphenylamino)-1-deoxy-D-ribulose 5-phosphate  (cytosol)
   Genes: trpC [SFxv_1437]

16. Indole-3-glycerol-phosphate synthase, EC 4.1.1.48
   1-(2-Carboxyphenylamino)-1-deoxy-D-ribulose 5-phosphate + H+ → C'-(3-Indolyl)-glycerol 3-phosphate + CO2 + H2O  (cytosol)
   Genes: trpC [SFxv_1437]

17. Tryptophan synthase (indoleglycerol phosphate), EC 4.2.1.20
   C'-(3-Indolyl)-glycerol 3-phosphate + L-Serine → Glyceraldehyde 3-phosphate + H2O + L-Tryptophan  (cytosol)
   Genes: trpA [SFxv_1435] and trpB [SFxv_1436]

18. Tryptophanase (L-tryptophan), EC 4.1.99.1
   H2O + L-Tryptophan ⇌ Indole + Ammonium + Pyruvate  (cytosol)
   Genes: tnaA [SFxv_4081]

19. Tryptophan synthase (indole), EC 4.2.1.122, 4.2.1.20
   Indole + L-Serine → H2O + L-Tryptophan  (cytosol)
   Genes: trpA [SFxv_1435] and trpB [SFxv_1436]

20. Tryptophan synthase (indoleglycerol phosphate), EC 4.1.2.8, 4.2.1.20
   C'-(3-Indolyl)-glycerol 3-phosphate → Glyceraldehyde 3-phosphate + Indole  (cytosol)
   Genes: trpA [SFxv_1435] and trpB [SFxv_1436]

21. Quinate dehydrogenase, EC 1.1.1.24, 1.1.1.282
   NAD+ + Quinate ⇌ 3-Dehydroquinate + 2 H+ + NADH  (cytosol)
   Genes: ydiB [SFxv_1929]

22. Phospho-L-tyrosine phosphatase (periplasmic)
   H2O + Phosphotyrosine → Phosphate + L-Tyrosine  (periplasm)
   Genes: aphA [SFxv_4525]

Subsystem: Tyrosine, Tryptophan, and Phenylalanine Metabolism